NFKB1 (Homo sapiens): relations recorded in Comparative Toxicogenomics Database
Pathway Commons computed the links between genes from records about chemicals. Many just mean that two genes share a chemical or a treatment in the cited papers.

NFKB1 changes the state of AKT1 [PMID 23396362]; CXCL8 [PMID 22171160]; IL6 [PMID 22171160]; MAPK1 [PMID 22171160]; MAPK3 [PMID 22171160]; MAPK8 [PMID 22171160]; NFKBIA [PMID 20143454]; RELA [PMID 12456660, 16135789, 19521399].
NFKB1 controls expression of ABCB1 [PMID 11960367]; BCL2L1 [PMID 12354380, 12818164, 17912235]; CXCL8 [PMID 2663993, 2664463, 3260265, 8234276, 8413215, 8413306 and 15 more]; DDIT3 [PMID 17912235]; GRIN1 [PMID 18280257]; HIF1A [PMID 17912235]; ICAM1 [PMID 10760263, 23114885]; IL6 [PMID 2183031, 2405250, 8007951, 8234276, 8290595, 8617720 and 13 more]; MIR942 [PMID 30097701]; PRKCD [PMID 22171160]; SOD2 [PMID 18280257, 23114885]; TNFSF13B [PMID 18418899]; TP53 [PMID 17912235, 23396362]; VEGFA [PMID 17912235].
NFKB1 has its expression controlled by ALB; ETFA [PMID 24394546]; IFNG [PMID 21878375]; IKBKB [PMID 17029595]; IL1B [PMID 21878375, 32613381]; INS [PMID 32613381]; JAK1 [PMID 33634982]; NFKBIA [PMID 17029595]; STAT3 [PMID 33634982]; TNF [PMID 21146893, 21878375, 30096344, 31822346, 32613381]; TP53 [PMID 17912235, 20803015].
NFKB1 has its state changed by ABCB1 [PMID 9973483, 15112361, 15555623, 15861398, 18852136, 21436125 and 1 more]; ABCC1 [PMID 12018890, 12485947, 12504668, 15314284, 15498506, 15561710 and 4 more]; ABCC2 [PMID 16890772, 29681089]; ABCG2 [PMID 15555623, 17640567, 19232821, 20332504]; ADH1B [PMID 10799556, 15499379]; ADH1C [PMID 10799556, 15138216]; ADH4 [PMID 10799556, 19182438]; ADIPOQ [PMID 10614622, 19081562]; AGTR1 [PMID 16890772, 26599707]; AKR1B1 [PMID 15555623, 37257577]; AKR1C3 [PMID 9378980, 9973483, 10022265, 10614622, 11961005, 19010312 and 2 more]; AKR7A2 [PMID 9378980, 9973483, 10022265, 11961005, 17640567, 21910479 and 1 more]; ALB [PMID 9378980, 9973483, 10022265, 11961005]; ALDH2 [PMID 10799556, 10940605]; ALOX5 [PMID 9378980, 9973483, 10022265, 10698703, 11961005]; AOC3 [PMID 9378980, 9973483, 10022265, 11961005, 16081681]; APP [PMID 9378980, 9973483, 10022265, 10723127, 11723063, 11961005 and 8 more]; AQP7 [PMID 11972053, 18418899]; AQP9 [PMID 11972053, 15314284, 15336539, 16968895, 18418899, 19100828 and 3 more]; AS3MT [PMID 18418899, 25194983, 28537708, 28823542, 29859237]; ASAH1 [PMID 9973483, 10399097]; ATP7A [PMID 9378980, 9973483, 10022265, 11961005, 29058724]; ATP7B [PMID 17640567, 24368744]; BGN [PMID 17640567, 35234341]; BICD1 [PMID 16890772, 31846791].
NFKB1 has its state changed by BMI1 [PMID 17640567, 21445297]; BMP15 [PMID 10614622, 22366471]; BMP2 [PMID 10614622, 23313114]; CAT [PMID 7491977, 9378980, 9825118, 9973483, 10022265, 11297530 and 12 more]; CD28; CDH13 [PMID 16890772, 30476760]; CES1 [PMID 18499340, 19117987]; CGA [PMID 10614622, 10799556, 19501113, 20378682, 22285649, 22451503]; CGB3 [PMID 8263139, 10614622, 18191855, 19368227, 20130263, 22429990 and 2 more]; CGB5 [PMID 8263139, 10614622, 18191855, 19368227, 20130263, 22429990 and 2 more]; CGB8 [PMID 8263139, 10614622, 18191855, 19368227, 20130263, 22429990 and 2 more]; CHUK [PMID 7739562, 7878466, 8601309, 9135156, 9150141, 9252186 and 40 more]; COMT [PMID 10614622, 15288375]; CSF2 [PMID 9378980, 9973483, 10022265, 11961005, 37871686]; CSF3 [PMID 15314284, 22940758]; CTSL [PMID 18418899, 23968587]; CXCL8 [PMID 17640567, 28238931]; CYP19A1 [PMID 9435150, 10614622, 16024248, 16030167, 16054388, 16569475 and 4 more]; CYP1A1 [PMID 9378980, 9973483, 10022265, 10614622, 11961005, 12444159 and 8 more]; CYP1A2 [PMID 9378980, 9973483, 10022265, 11961005, 12444159, 15276085 and 5 more]; CYP1B1 [PMID 12444159, 15142886, 15276085, 15901486, 18187806, 32781018]; CYP2A6 [PMID 11376561, 16637064, 18212800]; CYP2B6 [PMID 16890772, 29681089]; CYP2C19 [PMID 9714305, 10614622, 16890772, 17491020, 17640567, 29681089 and 2 more]; CYP2C9 [PMID 9378980, 9973483, 10022265, 11961005, 25061110].
NFKB1 has its state changed by CYP2D6 [PMID 9378980, 9973483, 10022265, 11961005, 16890772, 17640567 and 3 more]; CYP2E1 [PMID 9378980, 9973483, 10022265, 10573527, 10799556, 11961005 and 3 more]; CYP3A4 [PMID 9378980, 9973483, 10022265, 11961005, 15489888, 17491020 and 7 more]; CYP3A5 [PMID 17640567, 26302866]; CYP4A11 [PMID 9378980, 9973483, 10022265, 11961005, 25061110]; DCXR [PMID 9378980, 9973483, 10022265, 11961005, 28595002]; DEGS1 [PMID 9973483]; DEK [PMID 17640567, 28558019]; EPO [PMID 17640567, 22013135]; ESR1 [PMID 10614622, 16061840]; ESRRA [PMID 10614622, 20351196]; FASN [PMID 9973483, 26670611]; FGF2; FGF8 [PMID 10614622]; FGF9 [PMID 10614622, 22798350]; FSHB [PMID 8263139, 10614622, 17028438, 18535249, 19081562, 19501113 and 12 more]; GCLC [PMID 11673643, 12504668, 16599007, 17640567, 17724089, 18556457 and 2 more]; GCLM [PMID 12975258, 17640567, 17724089, 32715377]; GDF9 [PMID 10614622, 22366471]; GEMIN4 [PMID 16890772]; GPX1 [PMID 8824885, 9378980, 9973483, 10022265, 11502879, 11961005]; GRB14 [PMID 16890772, 27281273]; GSK3B [PMID 17640567, 25246272]; GSS [PMID 17640567, 18487201]; GSTA1 [PMID 16890185, 17640567].
NFKB1 has its state changed by GSTM1 [PMID 17640567, 21925487, 25420021]; GSTO1 [PMID 12928150, 16930657, 18418899, 28823542]; GSTP1 [PMID 15489888, 16890772, 22228263, 24117884, 24246759, 30477822]; HMOX1 [PMID 15602829, 17640567]; HRH2 [PMID 12065299]; HSD17B1 [PMID 10614622, 16054388, 18855374]; HSD17B12 [PMID 10614622, 16166196, 17280614, 17641292]; HSD17B2 [PMID 10614622, 16054388]; HSD17B4 [PMID 10614622, 16054388]; HSD17B7 [PMID 10614622, 16054388]; HTN3 [PMID 9378980, 9973483, 10022265, 11961005, 18975018]; IAPP [PMID 9378980, 9973483, 10022265, 11961005, 23793354]; IFNA1 [PMID 16568373, 16637064]; IFNA13 [PMID 16568373, 16637064]; IFNG [PMID 9378980, 9973483, 10022265, 11961005, 16568373, 16637064 and 1 more]; IGF1 [PMID 9378980, 9973483, 10022265, 10614622, 11961005, 17656051 and 7 more]; IGF2 [PMID 10614622, 24055520]; IL13 [PMID 9378980, 9973483, 10022265, 11961005, 24518246]; IL1A; IL1B [PMID 9360994, 9378980, 9973483, 10022265, 10373529, 10802230 and 4 more]; IL1F10 [PMID 16890772, 31846791]; IL1RN [PMID 16890772, 31846791]; IL6 [PMID 16890772, 25133672, 26911440]; INS [PMID 9378980, 9973483, 10022265, 11961005, 17640567, 22031853 and 1 more]; KCNQ1 [PMID 16890772, 27281273].
NFKB1 has its state changed by KEAP1 [PMID 17640567, 21972102]; KLF4 [PMID 17640567, 21833590]; LDLR [PMID 12107554, 12675310]; LEP [PMID 15901486, 24631339]; LHB [PMID 8263139, 10614622, 19394185, 23433069]; MAP3K14; MIR149 [PMID 16890772, 34331613]; MPO [PMID 17491020, 17640567, 26262998, 31288001]; MRAS [PMID 11943669]; MYC [PMID 12226097, 17640567]; NAMPT [PMID 10614622, 23315983]; NAT2 [PMID 16890772, 29681089]; NFE2L2 [PMID 11287661, 17640567, 19608619, 20124447, 22546375, 24211276 and 3 more]; NFKBIA [PMID 12675310]; NNMT [PMID 17640567, 31909875]; NPPB [PMID 16333235, 16782692, 20339970, 23114885]; NQO1 [PMID 9343371, 9378980, 9973483, 10022265, 11961005, 15044633 and 3 more]; OTUB1 [PMID 17640567, 35234341]; PARK7 [PMID 17640567, 18331584]; PDGFRB [PMID 17640567, 29857117]; PNP [PMID 12928150, 18418899, 19248796]; PON1 [PMID 17640567, 20079818]; PON3 [PMID 17640567, 20079818]; POR [PMID 9378980, 9973483, 10022265, 11961005, 20561902, 21215309 and 3 more]; PRDX1 [PMID 9378980, 9973483, 10022265, 11961005].
NFKB1 has its state changed by PRKAA2 [PMID 16890772, 29753072]; PRKCD [PMID 9378980, 9973483, 10022265, 11961005, 15280372, 25523949]; PRL [PMID 2943108, 10614622, 12650681]; PRNCR1 [PMID 33049095]; PRNP [PMID 9378980, 9973483, 10022265, 11961005, 17112476]; PSEN1 [PMID 16890772, 33971107]; PTGS2 [PMID 17425601, 18840450]; PTMA [PMID 17640567, 19442654]; PTPRD [PMID 16890772, 27281273]; RFK [PMID 17640567, 21308351]; SIRT6 [PMID 9378980, 9973483, 10022265, 11961005, 36356655]; SLC22A1 [PMID 18852136, 21857970, 24947867]; SLC22A2 [PMID 12065299, 15251863, 15496291, 16006492]; SLC22A4 [PMID 15555623, 37453608]; SLC22A5 [PMID 15555623, 37453608]; SLC22A6 [PMID 10602496, 12065299, 12388633, 15251863, 15489888, 15496291 and 2 more]; SLC22A7 [PMID 12065299, 16006492]; SLC22A8 [PMID 10224140, 12065299, 15251863, 15319347, 16006492, 16098483 and 1 more]; SLC22A9 [PMID 10602496, 12388633, 15489888]; SLC29A4 [PMID 15555623, 37453608]; SLC2A1 [PMID 15314284, 17064664]; SLC31A1 [PMID 12675310, 15634647, 16847145, 19509135]; SLC39A2 [PMID 17640567, 18385089]; SLC45A4 [PMID 9378980, 9973483, 10022265, 11961005, 29058724]; SLC7A11 [PMID 17640567, 35234341].
NFKB1 has its state changed by SLC9A1 [PMID 15555623]; SLCO1A2 [PMID 18852136, 21857970, 24947867]; SLCO1B1 [PMID 16479312, 16890772, 17640567, 18418899, 18852136, 21857970 and 2 more]; SLCO1B3 [PMID 16890772, 18852136, 21857970, 24947867, 29681089]; SLCO2A1 [PMID 18852136, 21857970, 24947867]; SLCO2B1 [PMID 18852136, 21857970, 24947867]; SLCO5A1 [PMID 18852136, 21857970, 24947867]; SMOX [PMID 17491020, 23707493]; SMPD1 [PMID 9973483]; SMPD2 [PMID 9973483, 20518072]; SNCA [PMID 9378980, 9973483, 10022265, 11961005, 17640567, 27026137 and 1 more]; SOD1 [PMID 8824885, 9378980, 9973483, 10022265, 11961005]; SOD2 [PMID 9378980, 9973483, 10022265, 10464329, 11297530, 11961005 and 12 more]; SPHK1 [PMID 9973483, 26045781]; SULT1E1 [PMID 10614622]; TAB2 [PMID 16890772]; TGFB1 [PMID 10614622, 11260395, 14732287, 17640567, 18635743, 34769192]; TLR2 [PMID 15910421]; TLR4 [PMID 15910421]; TNF [PMID 7534305, 9374527, 9378980, 9535218, 9973483, 10022265 and 15 more]; TNFRSF1A [PMID 10356400, 11684013]; TNFSF10 [PMID 11750847, 16637064]; TP53 [PMID 9973483, 12967322, 17640567]; TRADD [PMID 10356400, 11684013]; TRAF2 [PMID 10318845, 10356400, 10764746, 11684013, 12818164, 12958312 and 2 more].
NFKB1 has its state changed by TRPV1 [PMID 16890772, 26599707]; TYR [PMID 17640567, 20685355]; UBE2E2 [PMID 16890772, 27281273]; UGCG [PMID 9973483, 25195822]; VDR [PMID 16782692, 23114885, 27450565]; VEGFA [PMID 9378980, 9973483, 10022265, 11961005, 31162603]; VPS26A [PMID 16890772, 27281273]; XPC [PMID 16890772, 26655675].
NFKB1 is affected by (+)-artemisinin [PMID 18463201, 23355332]; (-)-epigallocatechin 3-gallate [PMID 22079256, 31252129]; (R)-noradrenaline [PMID 16782692, 23114885]; (R,R,R)-alpha-tocopherol [PMID 17936189, 19083475]; (S)-naringenin [PMID 36235125]; 1'-acetoxychavicol acetate [PMID 15905586]; 1,2,5,6,9,10-hexabromocyclododecane [PMID 26718265]; 1,3-benzothiazole-2-thiol [PMID 20385217]; 1-bromopropane [PMID 16815550]; 1-chloro-2,4-dinitrobenzene [PMID 20385217]; 1-fluoro-2,4-dinitrobenzene [PMID 20385217]; 1-nitropyrene [PMID 12393170, 21540303]; 12-HETE [PMID 25600587]; 15-deoxy-delta(12,14)-prostaglandin J2 [PMID 11457450, 16299251]; 17beta-estradiol [PMID 10614622, 12574206, 15866594, 19401270, 21984479, 31614463 and 1 more]; 18alpha-glycyrrhetinic acid [PMID 24613819]; 2,2',4,4'-Tetrabromodiphenyl ether [PMID 26808241, 31675489, 37385330]; 2,3,7,8-tetrachlorodibenzodioxine [PMID 16696175, 17107852, 20511231, 21570461, 22298810, 34747641]; 2,4-dinitrobenzenesulfonic acid [PMID 20385217]; 2-(2-amino-3-methoxyphenyl)chromen-4-one [PMID 11675405, 14581482]; 2-Hydroxy-6-(8,11,14-pentadecatrienyl)benzoic acid [PMID 18349320]; 2-amino-2-deoxy-D-galactopyranose [PMID 17936189]; 2-deoxy-D-glucose [PMID 26079942]; 2-methylcholine [PMID 21179406]; 4,4'-sulfonyldiphenol [PMID 31601247, 36534918].
NFKB1 is affected by 4-(N-nitrosomethylamino)-1-(3-pyridyl)butan-1-one [PMID 16582591, 16835749, 18508827]; 4-aminobenzoic acid [PMID 20385217]; 4-hydroxy-17beta-estradiol [PMID 15901486]; 4-hydroxynon-2-enal [PMID 12419474, 19191707]; 4-hydroxyphenyl retinamide [PMID 16230421]; 5-Hydroxycapric acid [PMID 15326191]; 5-aza-2'-deoxycytidine [PMID 19027835, 19117987, 23300844]; 5-fluorouracil [PMID 16637064, 26310874]; 7-ketocholesterol [PMID 24895526, 25845326]; AH23848 [PMID 19407222]; Anetholtrithion [PMID 8573121]; Aroclor 1254 [PMID 16934159]; Arsenic [PMID 19945496]; Arsenic Trioxide [PMID 15314284, 18349030, 18922898, 20458559, 20471514, 25410152 and 3 more]; B 581 [PMID 12085227]; CEDRELONE [PMID 31857088]; CH-223191 [PMID 30324315]; Calphostin C [PMID 11961005]; Chitosamine [PMID 12681956, 16431966, 16822504, 17498959, 18036590]; Clonidine [PMID 12065299, 12107048]; Copper [PMID 18615482, 24690739, 30911355]; DDE [PMID 19545618]; DDT [PMID 16696175]; Dithiothreitol [PMID 14762100, 16219905]; Evodiamine [PMID 15710601].
NFKB1 is affected by FR900359 [PMID 37730182]; Glucosamine [PMID 12681956, 16431966, 16822504, 17498959, 18036590]; Glucose [PMID 18180316, 21682256, 28264687, 32613381]; Glyphosate [PMID 31677563, 31874349, 32045792, 34748853, 35388968]; Gold [PMID 36057382]; HEME [PMID 23355332]; L-ascorbic acid [PMID 17879260, 23114885]; LY294002 [PMID 19446813, 21173233, 31068539]; Mecamylamine [PMID 16835749]; Melarsoprol [PMID 15314284]; Mercury [PMID 11437639]; N'-Nitrosonornicotine [PMID 16582591, 16835749]; N(alpha)-methyl-L-tryptophan [PMID 31054353]; N,N,N',N'-tetrakis(2-pyridylmethyl)ethylenediamine [PMID 18615482]; N-acetyl-L-cysteine [PMID 18922898, 21600978, 21741372, 23114885, 24394546, 31068539]; N-benzyloxycarbonyl-L-leucyl-L-leucyl-L-leucinal [PMID 14527959, 14581482, 16026644]; N-tosyl-L-phenylalanyl chloromethyl ketone [PMID 10616907, 12016129, 16631160]; Nicotine [PMID 16598845]; Nonylphenol [PMID 10614622]; PP2 [PMID 17671207]; Piplartine [PMID 35085581]; Polystyrenes [PMID 26585375, 32806413]; Resveratrol [PMID 10843709, 12208745, 12689943, 12716675, 15489888, 15588712 and 12 more]; Rhein [PMID 21457705]; S-(1,2-dichlorovinyl)-L-cysteine [PMID 35811015].
NFKB1 is affected by SB 203580 [PMID 30324315]; Salinomycin [PMID 35914560]; Silver [PMID 22342292]; Sodium oleate [PMID 32613381]; Tetramethylthiourea [PMID 10022265]; Thioctic Acid [PMID 21600978]; Tiron [PMID 17395010]; U0126 [PMID 18508827, 29528074, 31068539]; Vitamin E [PMID 23114885]; Y-27632 [PMID 17322126]; Zinc deficiency [PMID 16472982, 18615482, 21600978]; acenaphthoquinone [PMID 17082565]; acetaldehyde [PMID 10799556]; acetylsalicylic acid [PMID 14976132, 15489888, 16262603, 20457246]; acrolein [PMID 15650393, 17491020]; actinomycin D [PMID 16001973]; afatinib [PMID 22242139]; aflatoxin B1 [PMID 27153756]; all-trans-retinoic acid [PMID 18280257, 22498432, 33167477]; aluminium sulfate (anhydrous) [PMID 15961160, 22099153]; amiloride [PMID 12065299, 12107048]; amiodarone [PMID 35641671]; ammonium hexachloroplatinate [PMID 20385217]; anethole [PMID 10871845]; anthra[1,9-cd]pyrazol-6(2H)-one [PMID 18507870, 29528074].
NFKB1 is affected by apigenin [PMID 24148603]; aripiprazole [PMID 31476115]; arsenite(3-) [PMID 18418899]; atorvastatin [PMID 34696514]; atrazine [PMID 22378314]; azadirachtin A [PMID 20429769]; baicalein [PMID 21803068]; bathocuproine disulfonic acid [PMID 11006087]; belinostat [PMID 18223231]; benzene [PMID 11306435, 33064461]; benzo[a]pyrene [PMID 12393170, 27329536, 27901495, 35641671]; beta-D-glucosamine 6-sulfate [PMID 21877189]; bis(2-ethylhexyl) phthalate [PMID 30944277]; bisphenol A [PMID 10614622, 20499049, 24066056, 25181051, 25333893, 29275510 and 10 more]; boric acid [PMID 31823256]; bortezomib [PMID 12893773, 16230421, 17164350, 17626072, 18223231, 25913414]; busulfan [PMID 35641671]; butane-2,3-dione [PMID 31381966]; butein [PMID 20696233]; butyric acid [PMID 12800193, 34581912]; cadmium atom [PMID 32976933]; cadmium dichloride [PMID 12160620, 21842098, 29286200, 33129824]; caffeine [PMID 35688186]; calcitriol [PMID 35914560]; cannabidiol [PMID 30096889].
NFKB1 is affected by capsaicin [PMID 19502594]; carbamazepine [PMID 10700573]; carboplatin [PMID 12675310]; carmustine [PMID 12675310]; carteolol [PMID 37120125]; casticin [PMID 27862857]; celecoxib [PMID 15489888]; ceramide [PMID 9973483]; cerium [PMID 35641671]; chelator [PMID 30911355]; chloroform [PMID 11306435]; chloroquine [PMID 26116531]; chondroitin sulfate [PMID 17879260]; ciglitazone [PMID 17425601]; cimetidine [PMID 12065299, 12107048]; cinnamaldehyde [PMID 20385217, 28219650]; cisplatin [PMID 20959455, 23300844, 30871063]; cobalt dichloride [PMID 19320972]; copper(II) sulfate [PMID 19549813, 29054015, 29288301, 29569195, 29705531, 31473897 and 1 more]; cordycepin [PMID 35186504, 36881089]; corilagin [PMID 35084093]; coumarin [PMID 35688186]; coumestrol [PMID 16696175]; crocidolite asbestos [PMID 8969274, 9378980, 10022265, 17322126, 24160326, 25757056]; crotonaldehyde [PMID 28947239].
NFKB1 is affected by curcumin [PMID 15489888, 16023083, 16173963, 16219905, 16243823, 16299251 and 8 more]; cycloheximide [PMID 16637064, 21146893]; cyfluthrin [PMID 31330490]; cylindrospermopsin [PMID 23726867]; cypermethrin [PMID 27704156, 35876585]; danazol [PMID 15866594]; decabromodiphenyl ether [PMID 33675858]; deoxynivalenol [PMID 35314294]; dexamethasone [PMID 8206753, 10344522, 11367517, 15489888, 19853017]; diazepam [PMID 10700573]; diazoxide [PMID 15326191]; dibenziodolium [PMID 11950692, 18922898]; diclofenac [PMID 15489888, 29027214]; dicoumarol [PMID 10531305]; dieckol [PMID 33164846]; dienogest [PMID 15866594, 22130322]; digitoxin [PMID 19446813]; dihydroxyacetone [PMID 32506039]; diltiazem [PMID 15652234]; dimethylarsinic acid [PMID 23192986]; diosgenin [PMID 16331273]; dioxygen [PMID 9728040, 11950692, 17671207, 23452621]; disulfiram [PMID 24690739]; doxorubicin [PMID 15555623, 15571967, 15870702, 16001973, 17912235, 18463201 and 4 more]; endosulfan [PMID 17189834, 17261270].
NFKB1 is affected by esculetin [PMID 30171828]; ethanol [PMID 10573527, 17887948]; ethyl acetate [PMID 11306435]; ethylisopropylamiloride [PMID 12107048]; eugenol [PMID 10871845, 20385217]; fenofibrate [PMID 20580385, 25545733]; fexofenadine [PMID 15663564]; fisetin [PMID 30802432]; fluticasone [PMID 31822346]; folic acid [PMID 16361273]; formaldehyde [PMID 17938736, 31823256]; fucoidan [PMID 16201850]; fullerene [PMID 22342292]; fulvestrant [PMID 31601247]; gadolinium atom [PMID 34878122]; gastrin-17 [PMID 15623601]; gefitinib [PMID 16685379]; genistein [PMID 23452621]; gliotoxin [PMID 14527959]; glutathione [PMID 16219905, 17640567]; gold molecular entity [PMID 30096344]; guggulsterone [PMID 15322087]; harmaline [PMID 12065299, 12107048]; hexadecanoic acid [PMID 32613381]; histamine [PMID 11336536].
NFKB1 is affected by hyaluronic acid [PMID 17879260]; hydrogen peroxide [PMID 9378980, 9973483, 10022265, 11961005, 12419474, 15081873 and 2 more]; hydroquinone [PMID 30090394, 30448557]; hydroxyurea [PMID 18647660, 34748853]; ibuprofen [PMID 9890559, 10602496, 15489888]; imatinib methanesulfonate [PMID 15100154]; indole-3-acetic acid [PMID 30324315]; indole-3-methanol [PMID 15811958, 16082211, 32070777]; indometacin [PMID 15489888, 29027214]; irinotecan [PMID 18182997]; iron(2+) sulfate (anhydrous) [PMID 17879260, 22099153]; isoeugenol [PMID 10871845]; isovitexin 8-C-beta-glucoside [PMID 29567563]; ivermectin [PMID 32959892, 34696514]; lead(0) [PMID 16547843, 32976933]; leptomycin B [PMID 20803015]; linalool [PMID 19922762]; lipophosphoglycan [PMID 15910421]; lipopolysaccharide [PMID 9122163, 9973483, 10531305, 10975854, 11006016, 11286985 and 60 more]; lonafarnib [PMID 15090542]; luteolin [PMID 15334063, 33675858]; mangiferin [PMID 15161907]; melittin [PMID 15529353, 17067557, 18507870, 21456063]; menadione [PMID 16598845, 20044591]; mercaptopurine [PMID 12697733].
NFKB1 is affected by mercury dichloride [PMID 12426138]; metformin [PMID 29309887]; methamphetamine [PMID 11746378]; methotrexate [PMID 29027214]; methyl salicylate [PMID 20385217]; methylarsonic acid [PMID 23192986]; methylarsonous acid [PMID 19945496, 22108045, 28823542]; mevalonic acid [PMID 17277159, 17322126]; mifepristone [PMID 15866594]; naproxen [PMID 15489888]; neratinib [PMID 22242139]; neurotensin [PMID 17000667]; nickel atom [PMID 25583101, 30724446]; nickel dichloride [PMID 17312168]; nickel sulfate [PMID 16780908, 20385217]; niclosamide [PMID 26116531]; nitroprusside [PMID 17067557, 18507870]; o-anisidine [PMID 28089782]; obeticholic acid [PMID 27939613]; okadaic acid [PMID 9973483]; oleanolic acid [PMID 31401087]; ozone [PMID 16330353, 31476115]; paclitaxel [PMID 29309887]; paraquat [PMID 20883675, 22043816, 35641671]; parthenolide [PMID 16921510, 18463201].
NFKB1 is affected by perfluorooctane-1-sulfonic acid [PMID 32790152]; perfluorooctanoic acid [PMID 31904477, 32790152]; pergolide [PMID 15081873]; pevonedistat [PMID 24634471]; phenethyl caffeate [PMID 16052512]; phenethyl isothiocyanate [PMID 20423518, 23724058, 32070777]; phenobarbital [PMID 10700573]; phenol [PMID 20385217]; phenylarsine oxide [PMID 25417048]; phenylbutazone [PMID 15489888]; phenytoin [PMID 10700573, 14741686]; phorbol 13-acetate 12-myristate [PMID 8573121, 9122163, 9973483, 10692565, 14527959, 16376386 and 7 more]; piperine [PMID 15531295]; platycodin D [PMID 16631160]; poly(I:C) [PMID 34696514]; polyphenol [PMID 21682256]; potassium chromate [PMID 22079256]; procyanidin B1 [PMID 26037075]; progesterone [PMID 15866594]; propionic acid [PMID 31526819]; protein kinase inhibitor [PMID 21173233]; pterostilbene [PMID 18852136]; pyrethrins [PMID 35321623]; pyrrolidine dithiocarbamate [PMID 11006087, 11286985, 11739238, 11961005, 12016129, 14527959]; quercetin [PMID 18852136, 21857970, 23727915, 35688186, 36982678].
NFKB1 is affected by ritonavir [PMID 16174765]; rocaglamide [PMID 31433962]; romidepsin [PMID 18223231]; rotenone [PMID 11950692, 31408661]; scoparone [PMID 16376386]; sertraline [PMID 24865413]; silver molecular entity [PMID 30096344]; simvastatin [PMID 12753293, 17038636, 17277159, 18463201]; sirolimus [PMID 15571967]; sodium arsenite [PMID 12377979, 15028728, 20420878, 23192986, 24570342, 29039521 and 3 more]; sodium disulfite [PMID 35067933]; sodium dodecyl sulfate [PMID 20385217]; staurosporine [PMID 20499049]; succinic acid [PMID 31401087]; sulfasalazine [PMID 9486988, 12135912, 15269287]; sulforaphane [PMID 16890772]; sulindac [PMID 15489888, 18922898]; sulindac sulfide [PMID 12085227]; sunitinib [PMID 31533062]; tamoxifen [PMID 15489888, 15604281]; terbutaline [PMID 11675405]; teriflunomide [PMID 9973483]; tert-butyl hydroperoxide [PMID 12419474, 24394546]; thalidomide [PMID 17164350]; theophylline [PMID 10344522].
NFKB1 is affected by thiostrepton [PMID 22321511]; thiram [PMID 20385217]; titanium dioxide [PMID 22342292, 31068539]; trichostatin A [PMID 28542535]; troglitazone [PMID 17425601, 20540935]; ursodeoxycholic acid [PMID 21146893]; valproic acid [PMID 10700573, 25979313, 29154799, 29501571]; vanadyl sulfate [PMID 11943669]; vorinostat [PMID 12893773, 19643600]; xanthohumol [PMID 32070777]; zerumbone [PMID 16007145, 36122806]; zinc dichloride [PMID 21842098]; zinc molecular entity [PMID 24035972]; zinc pyrithione [PMID 21424779]; zinc sulfate [PMID 20385217]; zineb [PMID 17189834].
NFKB1 is in a complex with CCL2; CXCL8; ICAM1; IER3; IL12A; IL12B; IL18; IL2; IL6; LCN2; NFKB2 [PMID 14743216, 15782119]; PTEN; PTGS2; REL [PMID 14743216, 15782119]; RELA [PMID 9556555, 9738011, 11973130, 12620219, 12972430, 14707079 and 3 more]; RELB [PMID 14743216, 15782119]; SAT1; SOD2.